4,5-Dihydroxypyrene
KEGG compound C18250

## Properties
  Formula: C16H10O2
  Exact mass: 234.0681
  Mol weight: 234.25

## Reactions
  cis-4,5-Dihydroxy-4,5-dihydropyrene + NAD+ <=> 4,5-Dihydroxypyrene + NADH + H+ (R09162, EC 1.3.1.29)
  4,5-Dihydroxypyrene + Oxygen <=> Phenanthrene-4,5-dicarboxylate (R09163, EC 1.13.11.-)
  Pyrene-4,5-dione + NADH + H+ <=> 4,5-Dihydroxypyrene + NAD+ (R09219, EC 1.6.5.-)
  4,5-Dihydroxypyrene <=> Pyrene-4,5-dione (R09239)

## Pathways
  Polycyclic aromatic hydrocarbon degradation (map00624)
  Microbial metabolism in diverse environments (map01120)

## Cross-references
  PubChem: 103061432
